EC 5.1.3 (BRENDA)
BRENDA pathways: degradation of pentoses
KEGG pathways: Amino sugar and nucleotide sugar metabolism; Ascorbate and aldarate metabolism; Biosynthesis of secondary metabolites; Fructose and mannose metabolism; Microbial metabolism in diverse environments; Pentose and glucuronate interconversions; Polyketide sugar unit biosynthesis
MetaCyc pathways: CDP-ascarylose biosynthesis; CMP-diacetamido-8-epilegionaminic acid biosynthesis; D-allose degradation; GDP-6-deoxy-D-altro-heptose biosynthesis; L-lyxose degradation; UDP-N-acetyl-alpha-D-galactosaminuronate biosynthesis; UDP-N-acetyl-beta-L-quinovosamine biosynthesis; UDP-beta-L-rhamnose biosynthesis; butirosin biosynthesis; dTDP-beta-L-4-epi-vancosamine biosynthesis; dTDP-beta-L-digitoxose biosynthesis; dTDP-beta-L-megosamine biosynthesis; dTDP-beta-L-mycarose biosynthesis; dTDP-beta-L-olivose biosynthesis; extended VTC2 cycle; neomycin biosynthesis; protein N-glycosylation (Haloferax volcanii); quebrachitol biosynthesis; septacidin biosynthesis